Pathway figure: Possible pathways leading to effector activation by A2B adenosine receptors
Paper: Human breast cancer cell line MDA-MB-231 expresses endogenous A2B adenosine receptors mediating a Ca2+ signal. Mojtaba Panjehpour, et al. Br J Pharmacol. 2005 May;145(2):211-218. PMC1576131, F7

Caption: Possible pathways leading to effector activation by A2B adenosine receptors. In MDA-MB-231, both activation of adenylyl cyclase as well as a PLC-mediated increase of intracellular Ca2+ was shown. The Ca2+ signal proceeds most likely via a Gq/11-mediated pathway. Pathways excluded in this study are shown in gray. For further details, see text.
